Signed pathway graph from BioCarta. Organism: Homo sapiens.

- guanosine 5`-triphosphate activates or gives rise to (+) nucleoside diphosphate; HRAS
- IL-3/IL-3R-alpha/IL-3R-beta is a complex of IL-3R-alpha/IL-3R-beta, IL3
- IL-3/IL-3R-alpha/IL-3R-beta/JAK2 is a complex of PTPN6, IL-3/IL-3R-alpha/IL-3R-beta, JAK2
- IL-3/IL-3R-alpha/IL-3R-beta/JAK2 activates or gives rise to (+) SHC/GRB2/SOS-1; STAT5
- STAT5/STAT5 is a complex of STAT5
- STAT5/STAT5 activates or gives rise to (+) STAT5/STAT5; FOS
- SHC/GRB2/SOS-1 activates or gives rise to (+) HRAS
- HRAS activates or gives rise to (+) nucleoside diphosphate

Genes (6): FOS, GRB2, HRAS, IL3, JAK2, PTPN6

Pathway: il 3 signaling pathway